Candidate Homo sapiens genes, from OCR of the figure and alias matching: ADCY10, ADCY4, ADCY5, ADCY6, ADCY9, ADCY3, PLCB2, ADCY8, ADCY7, MFAP1, TAS1R3, TRPM5, ADCY1, ADCY2

Caption: Model illustrating the signaling effectors downstream of the umami receptor T1R1/T1R3. Receptor binding activates Gβ3γ13, which in turn activates phospholipase C β2 (PLCβ2), to produce the second messengers inositol trisphosphate (IP3) and diacylglycerol (DAG). IP3 binds type III IP3 receptor (IP3R3) to elicit release of Ca2+ from intracellular stores and subsequent Ca2+ activation of TRPM5, which results in taste cell depolarization and release of ATP onto gustatory afferent fibers. In fungiform and palate taste buds, Gα gustducin or Gα transducin activates phosphodiesterase (PDE) to decrease intracellular cAMP concentrations. In circumvallate and foliate taste buds, cAMP is also decreased by activation of Gα, but likely by inhibition of adenylyl cyclase (AC) (dashed line) rather than by activation of PDE. The target of the decreased cAMP is not known, but cAMP antagonizes responses to umami stimuli in physiologic studies, which suggests that it may modulate the sensitivity of the PLC signaling pathway.
Paper: Umami taste transduction mechanisms. Sue C Kinnamon. Am J Clin Nutr. 2009 Sep;90(3):753S-755S. PMC3136003, F1
Pathway figure: Model illustrating the signaling effectors downstream of the umami receptor T1R1/T1R3
